One subsystem of Published model iRS1597, a genome-scale metabolic model of Arabidopsis thaliana: 57 reactions and 54 genes.
The model file names no subsystems; reactions are grouped by the subsystem or pathway that their identifiers have in BiGG, VMH, KEGG or MetaCyc, so a group may be only a fragment of its pathway.

reaction | equation | compartment | EC | gene rule | PMID
ADP:ATP adenylyltransferase | Orthophosphate + P1,P4-Bis(5'-adenosyl) tetraphosphate -> ATP + ADP | cytoplasm | - | - | -
P1,P4-bis(5'-adenosyl)-tetraphosphate adenylohydrolase | H2O + P1,P4-Bis(5'-adenosyl) tetraphosphate -> ATP + AMP + H+ | cytoplasm | - | NUDX25 [AT1G30110] | -
P1,P3-bis(5'-adenosyl)-triphosphate adenylohydrolase | H2O + P1,P3-Bis(5'-adenosyl) triphosphate -> ADP + AMP + 2 H+ | cytoplasm | - | FHIT [AT5G58240] | -
ATP:GTP 3'-diphosphotransferase | AMP + H+ + Guanosine 3'-diphosphate 5'-triphosphate -> ATP + GTP | cytoplasm | - | - | -
(S)-ureidoglycolate urea-lyase (glyoxylate-forming) | Glyoxylate + Urea -> (-)-Ureidoglycolate | cytoplasm | - | - | -
Allantoate amidinohydrolase | Urea + (-)-Ureidoglycolate -> H2O + Allantoate | cytoplasm | - | - | -
ADP-ribose ribophosphohydrolase | H2O + ADP-ribose -> AMP + 2 H+ + D-Ribose 5-phosphate | cytoplasm | - | NUDT6 [AT2G04450] | -
5-phosphoribosylamine:diphosphate phospho-alpha-D-ribosyltransferase | H2O + L-Glutamine + 5-Phospho-alpha-D-ribose 1-diphosphate -> Diphosphate + L-Glutamate + 5-Phosphoribosylamine | cytoplasm | - | ASE1 [AT2G16570] or ASE2 [AT4G34740] or ASE3 [AT4G38880] | -
N6-(1,2-dicarboxyethyl)AMP AMP-lyase (fumarate-forming) | AMP + Fumarate <-> N6-(1,2-Dicarboxyethyl)-AMP | cytoplasm | - | AT1G36280 and AT4G18440 | -
IMP:L-aspartate ligase (GDP-forming) | Orthophosphate + GDP + 2 H+ + N6-(1,2-Dicarboxyethyl)-AMP <-> GTP + L-Aspartate + IMP | cytoplasm | - | ADSS [AT3G57610] | -
1-(5-Phosphoribosyl)-5-amino-4-carboxyimidazole:L-aspartate ligase | ADP + Orthophosphate + 2 H+ + 1-(5'-Phosphoribosyl)-5-amino-4-(N-succinocarboxamide)-imidazole <-> ATP + L-Aspartate + 1-(5-Phospho-D-ribosyl)-5-amino-4-imidazolecarboxylate | cytoplasm | - | PUR7 [AT3G21110] | -
1-(5-phospho-D-ribosyl)-5-amino-4-imidazolecarboxylate carboxy-lyase | CO2 + Aminoimidazole ribotide <-> 2 H+ + 1-(5-Phospho-D-ribosyl)-5-amino-4-imidazolecarboxylate | cytoplasm | - | AT2G37690 | -
IMP 1,2-hydrolase (decyclizing) | 1-(5'-Phosphoribosyl)-5-formamido-4-imidazolecarboxamide <-> H2O + IMP | cytoplasm | - | AT2G35040 | -
IMP:NAD+ oxidoreductase | NADH + H+ + Xanthosine 5'-phosphate <-> H2O + NAD+ + IMP | cytoplasm | - | AT1G16350 or AT1G79470 | -
ATP:inosine 5'-phosphotransferase | ADP + 2 H+ + IMP <-> ATP + Inosine | cytoplasm | - | - | -
inosine:phosphate alpha-D-ribosyltransferase | Hypoxanthine + alpha-D-Ribose 1-phosphate <-> Orthophosphate + Inosine | cytoplasm | - | - | -
IMP:diphosphate phospho-D-ribosyltransferase | 5-Phospho-alpha-D-ribose 1-diphosphate + Hypoxanthine <-> Diphosphate + IMP | cytoplasm | - | HGPT [AT1G71750] | -
P1,P4-bis(5'-guanosyl)-tetraphosphate guanylylhydrolase | H2O + P1,P4-Bis(5'-guanosyl) tetraphosphate -> GTP + 2 H+ + GMP | cytoplasm | - | NUDX25 [AT1G30110] | -
GDP phosphohydrolase | Orthophosphate + H+ + GMP -> H2O + GDP | cytoplasm | - | APY1 [AT3G04080] or APY2 [AT5G18280] | -
2'-Deoxyadenosine 5'-diphosphate:oxidized-thioredoxin | ADP + Thioredoxin -> H2O + dADP + Thioredoxin disulfide | cytoplasm | - | RNR1 [AT2G21790] and RNR2A [AT3G23580] and TSO2 [AT3G27060] | -
ATP:dADP phosphotransferase | ADP + H+ + dATP <-> ATP + dADP | cytoplasm | - | AT4G23900 or NDPK2 [AT5G63310] | -
dATP:pyruvate 2-O-phosphotransferase | Phosphoenolpyruvate + H+ + dADP <-> Pyruvate + dATP | cytoplasm | - | - | -
ATP:dAMP phosphotransferase | ADP + H+ + dADP <-> ATP + dAMP | cytoplasm | - | - | -
2'-Deoxyadenosine 5'-monophosphate phosphohydrolase | Orthophosphate + Deoxyadenosine <-> H2O + dAMP | cytoplasm | - | AT1G72880 and AT4G14930 | -
2'-Deoxyguanosine 5'-diphosphate:oxidized-thioredoxin | GDP + Thioredoxin -> H2O + Thioredoxin disulfide + dGDP | cytoplasm | - | RNR1 [AT2G21790] and RNR2A [AT3G23580] and TSO2 [AT3G27060] | -
dGTP:pyruvate 2-O-phosphotransferase | Phosphoenolpyruvate + H+ + dGDP -> Pyruvate + dGTP | cytoplasm | - | (PKp3 [AT1G32440] and AT3G04050 and AT3G25960 and AT3G52990 and AT3G55650 and AT3G55810 and AT5G08570 and PKP-BETA1 [AT5G52920] and AT5G56350 and AT5G63680) or AT3G49160 or AT4G26390 | -
ATP:dGMP phosphotransferase | ADP + H+ + dGDP <-> ATP + dGMP | cytoplasm | - | - | -
Deoxyadenosine aminohydrolase | NH3 + Deoxyinosine <-> H2O + Deoxyadenosine | cytoplasm | - | AT4G04880 | -
Deoxyinosine:orthophosphate ribosyltransferase | Orthophosphate + Deoxyinosine -> Hypoxanthine + 2-Deoxy-D-ribose 1-phosphate | cytoplasm | - | - | -
Deoxyguanosine:orthophosphate ribosyltransferase | Guanine + 2-Deoxy-D-ribose 1-phosphate <-> Orthophosphate + Deoxyguanosine | cytoplasm | - | - | -
P1,P4-Bis(5'-nucleosyl)-tetraphosphate nucleotidohydrolase | H2O + P1,P4-Bis(5'-xanthosyl) tetraphosphate -> 2 H+ + Xanthosine 5'-phosphate + XTP | cytoplasm | - | - | -
XMP:pyrophosphate phosphoribosyltransferase | 5-Phospho-alpha-D-ribose 1-diphosphate + Xanthine <-> Diphosphate + Xanthosine 5'-phosphate | cytoplasm | - | - | -
XTP pyrophosphohydrolase | Diphosphate + H+ + Xanthosine 5'-phosphate -> H2O + XTP | cytoplasm | - | AT4G13720 | -
Xanthosine-5'-phosphate:L-glutamine amido-ligase (AMP-forming) | H2O + ATP + L-Glutamine + Xanthosine 5'-phosphate -> Diphosphate + AMP + L-Glutamate + GMP | cytoplasm | - | AT1G63660 | -
ATP:dIDP phosphotransferase | ADP + H+ + dITP <-> ATP + dIDP | cytoplasm | - | AT4G23900 or NDPK2 [AT5G63310] | -
2'-Deoxyinosine-5'-triphosphate pyrophosphohydrolase | H2O + dITP -> Diphosphate + H+ + 2'-Deoxyinosine 5'-phosphate | cytoplasm | - | AT4G13720 | -
(S)(+)-Allantoin racemase | (R)(-)-Allantoin <-> (S)(+)-Allantoin | cytoplasm | - | - | -
(S)(+)-Allantoin amidohydrolase | H2O + (S)(+)-Allantoin -> Allantoate | cytoplasm | - | ALN [AT4G04955] | -
5-Phospho-D-ribosylamine:glycine ligase (ADP-forming) | ADP + Orthophosphate + 2 H+ + 5'-Phosphoribosylglycinamide -> ATP + Glycine + 5-Phosphoribosylamine | cytoplasm | - | PUR2 [AT1G09830] | -
2-(Formamido)-N1-(5-phosphoribosyl)acetamidine cyclo-ligase | ADP + Orthophosphate + 2 H+ + Aminoimidazole ribotide -> ATP + 2-(Formamido)-N1-(5'-phosphoribosyl)acetamidine | cytoplasm | - | - | -
1-(5'-Phosphoribosyl)-5-amino-4-imidazolecarboxamide:pyrophosphate | 5-Phospho-alpha-D-ribose 1-diphosphate + 5-Amino-4-imidazolecarboxyamide <-> Diphosphate + 1-(5'-Phosphoribosyl)-5-amino-4-imidazolecarboxamide | cytoplasm | - | (APT1 [AT1G27450] or APT2 [AT1G80050] or APT4 [AT4G12440] or (APT3 [AT4G22570] or APT5 [AT5G11160])) or HGPT [AT1G71750] | -
1-(5'-Phosphoribosyl)-5-amino-4-(N-succinocarboxamide)-imidazole | Fumarate + 1-(5'-Phosphoribosyl)-5-amino-4-imidazolecarboxamide <-> 1-(5'-Phosphoribosyl)-5-amino-4-(N-succinocarboxamide)-imidazole | cytoplasm | - | AT1G36280 and AT4G18440 | -
10-Formyltetrahydrofolate:5'-phosphoribosyl-5-amino-4-imidazolecarboxamide formyltransferase | 10-Formyltetrahydrofolate + 1-(5'-Phosphoribosyl)-5-amino-4-imidazolecarboxamide -> Tetrahydrofolate + 1-(5'-Phosphoribosyl)-5-formamido-4-imidazolecarboxamide | cytoplasm | - | AT2G35040 | -
R04732_c | 5-Amino-4-imidazole carboxylate -> CO + 5-Aminoimidazole | cytoplasm | - | AT4G09520 | -
R06605_c | CO2 + (R)(-)-Allantoin -> 5-Hydroxy-2-oxo-4-ureido-2,5-dihydro-1H-imidazole-5-carboxylate | cytoplasm | - | - | -
5-Hydroxyisourate amidohydrolase | H+ + 5-Hydroxy-2-oxo-4-ureido-2,5-dihydro-1H-imidazole-5-carboxylate -> H2O + 5-Hydroxyisourate | cytoplasm | - | - | -
Urate:oxygen oxidoreductase | H2O2 + 5-Hydroxyisourate -> H2O + Oxygen + Urate | cytoplasm | - | AT2G26230 | -
xanthine:NAD+ oxidoreductase | NADH + H+ + Urate -> H2O + NAD+ + Xanthine | cytoplasm | - | XDH1 [AT4G34890] | -
Xanthine:oxygen oxidoreductase | H2O2 + Urate -> H2O + Oxygen + Xanthine | cytoplasm | - | XDH1 [AT4G34890] | -
ATP pyrophosphate-lyase (cyclizing) | ATP -> Diphosphate + 3',5'-Cyclic AMP | cytoplasm | - | AT2G11890 | -
GTP diphosphohydrolase (diphosphate-forming); | H2O + GTP -> Diphosphate + GMP | cytoplasm | - | AT4G13720 | -
GTP diphosphate-lyase (cyclizing; 3',5'-cyclic-GMP-forming) | GTP -> Diphosphate + 3',5'-Cyclic GMP | cytoplasm | - | AT2G11890 | -
3'-phosphoadenylyl-sulfate sulfohydrolase; | H2O + 3'-Phosphoadenylyl sulfate -> Adenosine 3',5'-bisphosphate + Sulfate | cytoplasm | - | - | -
APS:ATP adenylyltransferase | Sulfate + H+ + P1,P4-Bis(5'-adenosyl) tetraphosphate -> ATP + Adenylyl sulfate | cytoplasm | - | - | -
ATP:sulfate adenylyltransferase | Diphosphate + Adenylyl sulfate -> ATP + Sulfate | cytoplasm | - | APS3 [AT4G14680] or APS4 [AT5G43780] | -
5'-Phosphoribosylformylglycinamide:L-glutamine amido-ligase | H2O + ATP + L-Glutamine + 5'-Phosphoribosyl-N-formylglycinamide -> ADP + Orthophosphate + L-Glutamate + 2-(Formamido)-N1-(5'-phosphoribosyl)acetamidine | cytoplasm | - | PUR4 [AT1G74260] | -
Urea amidohydrolase | 2 H2O + 2 Urea -> 2 CO2 + 3 NH3 | cytoplasm | - | URE [AT1G67550] | -

Genes: NUDX25, FHIT, APY1, APY2, APS3, APS4, NUDT6, ASE1, ASE2, ASE3, AT1G36280, AT4G18440, AT2G35040, AT1G16350, AT1G79470, HGPT, ADSS, AT4G23900, NDPK2, PKp3, AT3G04050, AT3G25960, AT3G52990, AT3G55650, AT3G55810, AT5G08570, PKP-BETA1, AT5G56350, AT5G63680, AT3G49160, AT4G26390, RNR1, RNR2A, TSO2, AT1G72880, AT4G14930, XDH1, AT2G26230, ALN, AT4G04880, AT4G13720, PUR2, AT2G37690, APT1, APT2, APT4, APT3, APT5, PUR7, AT4G09520, AT2G11890, AT1G63660, PUR4, URE

Subsystem: Purine metabolism